# beta-D-fructofuranose
Type: small molecule
Organism: Homo sapiens
Identifier: CHEBI:28645

Targets:
- beta-D-fructofuranose (small molecule) up-regulates the activity of beta-D-fructofuranose 1-phosphate(2-) (small molecule) as its precursor. PMID 38971308